# RNPEP protein (gene RNPEP, UniProt A4FV56, BMDBP02455)

Organism: Bos taurus
Type: enzyme
General function: Amino acid transport and metabolism

## Associated metabolites
Zinc